SMCR8 (Homo sapiens): relations recorded in Comparative Toxicogenomics Database
Pathway Commons computed the links between genes from records about chemicals. Many just mean that two genes share a chemical or a treatment in the cited papers.

SMCR8 has its expression controlled by INS [PMID 28628672]; NOG [PMID 27188386].
SMCR8 is affected by 3-isobutyl-1-methyl-7H-xanthine [PMID 28628672]; 4,4'-sulfonyldiphenol [PMID 28628672]; Arsenic [PMID 25304211]; FR900359 [PMID 37730182]; acrylamide [PMID 32763439]; all-trans-retinoic acid [PMID 33167477]; benzo[a]pyrene [PMID 27901495, 30157460]; bisphenol F [PMID 28628672]; cadmium atom [PMID 23369406, 24376830]; caffeine [PMID 35688186]; cyclosporin A [PMID 20106945, 27989131]; dexamethasone [PMID 28628672]; dicrotophos [PMID 28302478]; dorsomorphin [PMID 27188386]; doxorubicin [PMID 29803840]; ethyl methanesulfonate [PMID 23649840]; formaldehyde [PMID 23649840]; indometacin [PMID 28628672]; lead diacetate [PMID 22839698]; methotrexate [PMID 24449571]; methyl methanesulfonate [PMID 23649840]; methylarsonous acid [PMID 23487506]; methylmercury chloride [PMID 23179753, 26272509, 27188386, 28001369]; methylparaben [PMID 31745603]; paracetamol [PMID 29067470].
SMCR8 is affected by sunitinib [PMID 31533062]; urethane [PMID 28818685]; valproic acid [PMID 17292431, 25979313]; zinc protoporphyrin [PMID 22839698].